CALC signalling
Organism: Mus musculus
Source: CellChatDB v2

Ligand -> receptor pairs (+ joins subunits):
1. Calca -> Calcr+Ramp1 (secreted signaling; PMID 30741933, 18599553)
2. Calca -> Calcr+Ramp2 (secreted signaling; PMID 30741933, 18599553)
3. Calca -> Calcr+Ramp3 (secreted signaling; PMID 30741933, 18599553)
4. Calcb -> Calcr+Ramp1 (secreted signaling; PMID 30741933, 18599553)
5. Calcb -> Calcr+Ramp2 (secreted signaling; PMID 30741933, 18599553)
6. Calcb -> Calcr+Ramp3 (secreted signaling; PMID 30741933, 18599553)

Ligand-side genes: Calca (Calcitonin gene-related peptide 1); Calcb (Calcitonin gene-related peptide 2)
Receptor genes: Calcr (Calcitonin receptor); Ramp1 (Receptor activity-modifying protein 1); Ramp2 (Receptor activity-modifying protein 2); Ramp3 (Receptor activity-modifying protein 3)